Effects of SIRT2/cMYC pathway in CCA cells.SIRT2 and cMYC reprogrammed the metabolism of CCA cells by up-regulating downstream p-PHDA1 and PHGDH/PSAT1/PSPH
The SIRT2/cMYC Pathway Inhibits Peroxidation-Related Apoptosis In Cholangiocarcinoma Through Metabolic Reprogramming. Lei Xu, et al. Neoplasia. 2019 May;21(5):429-441. PMC6441712, F7

Schematic model of the effects of SIRT2/cMYC pathway in CCA cells.SIRT2 and cMYC reprogrammed the metabolism of CCA cells by up-regulating downstream p-PHDA1 and PHGDH/PSAT1/PSPH. The metabolic reprogramming increased SSP and decreased mitochondrial oxidative phosphorylation, thus contributing to redox homeostasis, consequently protecting CCA cells from oxidative stress-induced apoptosis.

Candidate Homo sapiens genes, from OCR of the figure and alias matching: SIRT2, PHGDH, PDHA1, PSPH
